AZI2: innate immunity interactions
Curated in InnateDB. Organism: Homo sapiens.

TRIM38 physically associates with AZI2 (physical association). anti tag coimmunoprecipitation, epithelial cell, embryonic kidney cell line, PMID 22539786